UMP biosynthesis via salvage pathway in Alkaliphilus oremlandii (strain OhILAs) (Clostridium oremlandii (strain OhILAs))

Class: Pyrimidine metabolism

Sub-pathway: UMP from uracil
Step 1 of 1: Uracil phosphoribosyltransferase, gene upp (Clos_2572), UniProt A8MJX1, EC 2.4.2.9
  UMP + diphosphate = 5-phospho-alpha-D-ribose 1-diphosphate + uracil [RHEA:13017]
  Cofactors: Mg(2+)
  Regulation: Allosterically activated by GTP.
  Evidence for the pathway: by sequence model
